# 4-hydroxyglutamate transaminase
EC 2.6.1.23
Class: Transferases > Transferring nitrogenous groups > Transaminases
Systematic name: erythro-4-hydroxy-L-glutamate:2-oxoglutarate aminotransferase
Also called: 4-hydroxyglutamate aminotransferase; 4-hydroxy-L-glutamate:2-oxoglutarate aminotransferase

Reaction
erythro-4-hydroxy-L-glutamate + 2-oxoglutarate = (4R)-4-hydroxy-2-oxoglutarate + L-glutamate

Reactions in KEGG
L-erythro-4-Hydroxyglutamate + 2-Oxoglutarate <=> (4R)-4-Hydroxy-2-oxoglutarate + L-Glutamate (R05052)
4-Hydroxy-L-glutamate + 2-Oxoglutarate <=> 4-Hydroxy-2-oxoglutarate + L-Glutamate (R03266)

Substrates
erythro-4-hydroxy-L-glutamate; 2-oxoglutarate

Products
(4R)-4-hydroxy-2-oxoglutarate; L-glutamate

Pathways
Arginine and proline metabolism (map00330)
Metabolic pathways (map01100)

Comment
The enzyme participates in a degradation pathway of trans-4-hydroxy-L-proline, a compound that contributes to the stability of the collagen triple helix. Oxaloacetate can replace 2-oxoglutarate. This enzyme may be identical with EC 2.6.1.1 aspartate transaminase.

History
EC 2.6.1.23 created 1972, modified 1982, modified 2020

References
GOLDSTONE A and ADAMS E. Metabolism of gamma-hydroxyglutamic acid. I. Conversion to alpha-hydroxy-gamma-ketoglutarate by purified glutamic-aspartic transaminase to rat liver. J Biol Chem 237:3476-85 (1962) PMID:13948827
KURATOMI K et al. THE METABOLISM OF GAMMA-HYDROXYGLUTAMATE IN RAT  LIVER. II. A TRANSAMINASE CONCERNED IN GAMMA-HYDROXYGLUTAMATE METABOLISM. Biochim Biophys Acta 78:629-36 (1963) PMID:14089443
MAITRA U and DEEKKER E. PURIFICATION OF RAT-LIVER GAMMA-HYDROXYGLUTAMATE TRANSAMINASE AND ITS PROBABLE IDENTITY WITH GLUTAMATE-ASPARTATE TRANSAMINASE. Biochim Biophys Acta 81:517-32 (1964) PMID:14170323
